Burosumab (USAN/INN)
KEGG drug D10913
Also called: Burosumab (genetical recombination) (JAN); Burosumab-twza; Crysvita (TN)

Properties:
  Type: Peptide Monoclonal antibody
  Sequence: (Heavy chain) QVQLVQSGAE VKKPGASVKV SCKASGYTFT NHYMHWVRQA PGQGLEWMGI INPISGSTSN AQKFQGRVTM TRDTSTSTVY MELSSLRSED TAVYYCARDI VDAFDFWGQG TMVTVSSAST KGPSVFPLAP SSKSTSGGTA ALGCLVKDYF PEPVTVSWNS GALTSGVHTF PAVLQSSGLY SLSSVVTVPS SSLGTQTYIC NVNHKPSNTK VDKKVEPKSC DKTHTCPPCP APELLGGPSV FLFPPKPKDT LMISRTPEVT CVVVDVSHED PEVKFNWYVD GVEVHNAKTK PREEQYNSTY RVVSVLTVLH QDWLNGKEYK CKVSNKALPA PIEKTISKAK GQPREPQVYT LPPSRDELTK NQVSLTCLVK GFYPSDIAVE WESNGQPENN YKTTPPVLDS DGSFFLYSKL TVDKSRWQQG NVFSCSVMHE ALHNHYTQKS LSLSPGK (Light chain) AIQLTQSPSS LSASVGDRVT ITCRASQGIS SALVWYQQKP GKAPKLLIYD ASSLESGVPS RFSGSGSGTD FTLTISSLQP EDFATYYCQQ FNDYFTFGPG TKVDIKRTVA APSVFIFPPS DEQLKSGTAS VVCLLNNFYP REAKVQWKVD NALQSGNSQE SVTEQDSKDS TYSLSSTLTL SKADYEKHKV YACEVTHQGL SSPVTKSFNR GEC (Disulfide bridge: H22-H96, H144-H200, H220-L213, H220-H'226, H229-H'229, H261-H321, H367-H425, H'22-H'96, H'144-H'200, H'220-L'213, H'261-H'321, H'367-H'425, L23-L88, L133-L193, L'23-L'88, L'133-L'193)

Efficacy:
  Antifibroblast growth factor antibody

Diseases:
  X-linked hypophosphatemia

Targets:
  FGF23

Pathways of the targets:
  MAPK signaling pathway (hsa04010)

Interactions:
  Drug interaction

Classification:
  Anatomical Therapeutic Chemical (ATC) classification > M MUSCULO-SKELETAL SYSTEM > M05 DRUGS FOR TREATMENT OF BONE DISEASES > M05B DRUGS AFFECTING BONE STRUCTURE AND MINERALIZATION > M05BX Other drugs affecting bone structure and mineralization > M05BX05 Burosumab
  USP drug classification > Genetic, Enzyme, or Protein Disorder: Replacement, Modifiers, Treatment > Burosumab
  Therapeutic category of drugs in Japan > 3  Agents affecting metabolism > 39  Other agents affecting metabolism > 399  Miscellaneous > 3999  Others
  Target-based classification of drugs > Cytokines and receptors > Cytokines > Growth factors (RTK-binding) > FGF23
  New drug approvals in the USA [br08319.html] > New molecular entities and new therapeutic biological products
  New drug approvals in Europe [br08329.html] > European public assessment reports (EPAR) authorised medicine
  New drug approvals in Japan [br08318.html] > Drugs with new active ingredients
  New drug approvals in the USA, Europe and Japan [br08328.html] > Approval dates by FDA, EMA and PMDA

Comment:
  Treatment of X-linked hypophosphatemia, tumor-induced osteomalacia
  Therapeutic category: 3999
  ATC code: M05BX05
  Product: D10913<JP/US>

Cross-references:
  CAS: 1610833-03-8
  PubChem: 342581770
